# Enolase (gene ENO, UniProt Q2GGS6, HMDBP13209); also called 2-phospho-D-glycerate hydro-lyase, 2-phosphoglycerate dehydratase

Organism: Ehrlichia chaffeensis str. Arkansas
EC: 4.2.1.11
Specific function: Catalyzes the reversible conversion of 2-phosphoglycerate into phosphoenolpyruvate. It is essential for the degradation of carbohydrates via glycolysis.
Domains: Enolase_C (PF00113), Enolase_N (PF03952)

## Pathways
Biosynthesis of amino acids (map01230); Biosynthesis of secondary metabolites (map01110); Carbon metabolism (map01200); glycolysis; Glycolysis / Gluconeogenesis (map00010); Methane metabolism (map00680); Microbial metabolism in diverse environments (map01120); RNA degradation (map03018)

## Gene Ontology
Biological process: glycolysis
Cellular component: cell surface; extracellular region; phosphopyruvate hydratase complex
Molecular function: magnesium ion binding; phosphopyruvate hydratase activity

## References
PMID 16482227